A KEGG ortholog group

[Pathways]
* Endocytosis (map04144)

[Functional classification]
* KEGG Orthology (KO) > Brite Hierarchies > Protein families: genetic information processing > Membrane trafficking
* KEGG Orthology (KO) > Brite Hierarchies > Protein families: signaling and cellular processes > Exosome
* Membrane trafficking > Endocytosis > Arf GTPases and associated proteins > Arf associated proteins
* Membrane trafficking > Protein recycling > Rab GTPases and associated proteins > Other Rab GTPase associated proteins
* Exosome > Exosomal proteins > Exosomal proteins of haemopoietic cells  (B-cell, T-cell, DC-cell, reticulocyte, and mast cell)

This ortholog is Arf-GAP with coiled-coil, ANK repeat and PH domain-containing protein.
KEGG ortholog K12489
Symbol: ACAP

[Genes in model organisms]
* Homo sapiens (human): ACAP3, ACAP2, ACAP1
* Mus musculus (house mouse): Acap3, Acap1, Acap2
* Drosophila melanogaster (fruit fly): CenB1A
* Caenorhabditis elegans (nematode): cnt-1
* Arabidopsis thaliana (thale cress): AGD4, AGD2, SFC, AGD1
* Rattus norvegicus (rat): Acap1, Acap3, Acap2
* Danio rerio (zebrafish): zgc:162872, acap3b, acap3a, acap1, acap2a
* Oryza sativa japonica (Japanese rice): 4330061, 4346168, 4347541

[References]
* Jackson TR et al. ACAPs are arf6 GTPase-activating proteins that function in the cell periphery. J Cell Biol 151:627-38 (2000) doi:10.1083/jcb.151.3.627
* Li J et al. An ACAP1-containing clathrin coat complex for endocytic recycling. J Cell Biol 178:453-64 (2007) doi:10.1083/jcb.200608033
